Receptor: E9Q0U5
Organism: Mus musculus

Ligands in cell-cell communication lists:
- Igfl (Insulin growth factor-like family member): listed by OmniPath ligrecextra; PMID 21454693